Possible Homo sapiens genes, matched automatically to the figure's text: RPA3, RPA2, RPA1

Caption: A, Canonical early steps of DNA damage and replication stress checkpoint signaling on a 1 kb ssDNA gap. RPA (light blue) binds to ssDNA and Mec1-Ddc2 (red) binds to RPA. The Mec1 activators Ddc1, as part of the 9-1-1 heterotrimer (yellow), and Dpb11 (green) are shown at the 5’ gap junction. The disordered C-terminal tails of Ddc1 and Dpb11 make up the activation radius (dashed circle). The gap-binding functions of Dpb11 identified in the current study help bring Mec1-Ddc2 into the activation radius, as in B and C. B, Dpb11 recruits Mec1-Ddc2 to the gap junctions, possibly as a dimer, via a predominately three-dimensional search. Insets, two pathways of recruitment. C, Protein bridges formed by Dpb11, RPA, or a combination of the two, stabilize ssDNA loops on gapped DNA
Paper: Molecular interplay between the DNA damage checkpoint kinase Mec1-Ddc2 and its activator Dpb11 on gapped DNA. Emily C. Beckwitt, et al. bioRxiv. 2025 Nov 30;NA(NA). PMC12676381, F5
Pathway figure: Working model for Mec1-Ddc2/Dpb11 assembly on gapped DNA
